MNXR157332: Fatty Acid Beta Oxidation (C12Dc->C10Dc), Peroxisomal

Reaction: dodecanedioyl-CoA (MNXM1092904) + CoA (MNXM727276) + O2 (MNXM735438) + NAD(+) (MNXM8) + H2O (WATER) = NADH (MNXM10) + acetyl-CoA (MNXM1104266) + H(+) (MNXM1) + decanedioyl-CoA (MNXM726242) + H2O2 (MNXM732620)
Mass and charge balanced.
Compounds:
- dodecanedioyl-CoA (MNXM1092904; chebi:76315), C33H51N7O19P3S, charge -5, SMILES CC(C)(COP(=O)([O-])OP(=O)([O-])OC[C@H]1O[C@@H](N2C=NC3=C2N=CN=C3N)[C@H](O)[C@@H]1OP(=O)([O-])[O-])[C@@H](O)C(=O)NCCC(=O)NCCSC(=O)CCCCCCCCCCC(=O)[O-]
- CoA (MNXM727276; chebi:57287), C21H32N7O16P3S, charge -4, SMILES CC(C)(COP(=O)([O-])OP(=O)([O-])OC[C@H]1O[C@@H](N2C=NC3=C2N=CN=C3N)[C@H](O)[C@@H]1OP(=O)([O-])[O-])[C@@H](O)C(=O)NCCC(=O)NCCS
- O2 (MNXM735438; chebi:15379), O2, charge 0, SMILES O=O
- NAD(+) (MNXM8; chebi:57540), C21H26N7O14P2, charge -1, SMILES NC(=O)C1=CC=C[N+]([C@@H]2O[C@H](COP(=O)([O-])OP(=O)([O-])OC[C@H]3O[C@@H](N4C=NC5=C4N=CN=C5N)[C@H](O)[C@@H]3O)[C@@H](O)[C@H]2O)=C1
- H2O (WATER; mnx:WATER), H2O, charge 0, SMILES [H]O[H]
- NADH (MNXM10; chebi:57945), C21H27N7O14P2, charge -2, SMILES NC(=O)C1=CN([C@@H]2O[C@H](COP(=O)([O-])OP(=O)([O-])OC[C@H]3O[C@@H](N4C=NC5=C4N=CN=C5N)[C@H](O)[C@@H]3O)[C@@H](O)[C@H]2O)C=CC1
- acetyl-CoA (MNXM1104266; chebi:57288), C23H34N7O17P3S, charge -4, SMILES CC(=O)SCCNC(=O)CCNC(=O)[C@H](O)C(C)(C)COP(=O)([O-])OP(=O)([O-])OC[C@H]1O[C@@H](N2C=NC3=C2N=CN=C3N)[C@H](O)[C@@H]1OP(=O)([O-])[O-]
- H(+) (MNXM1; mnx:PROTON), H, charge 1, SMILES [H+]
- decanedioyl-CoA (MNXM726242; chebi:76316), C31H47N7O19P3S, charge -5, SMILES CC(C)(COP(=O)([O-])OP(=O)([O-])OC[C@H]1O[C@@H](N2C=NC3=C2N=CN=C3N)[C@H](O)[C@@H]1OP(=O)([O-])[O-])[C@@H](O)C(=O)NCCC(=O)NCCSC(=O)CCCCCCCCC(=O)[O-]
- H2O2 (MNXM732620; chebi:16240), H2O2, charge 0, SMILES [H]OO[H]

The same reaction in each source database:
- BiGG FAOXC12DCC10DCx (Fatty Acid Beta Oxidation (C12Dc->C10Dc), Peroxisomal): Acetyl-CoA + Hydrogen peroxide + H+ + Nicotinamide adenine dinucleotide - reduced + Sebacoyl Coenzyme A = Coenzyme A + H2O H2O + Nicotinamide adenine dinucleotide + O2 O2 + Dodecanedioyl Coenzyme A
- VMH FAOXC12DCC10DCx: Nicotinamide adenine dinucleotide + Coenzyme A + O2 + Water + dodecanedioylcoa => h + Nicotinamide adenine dinucleotide - reduced + Acetyl-CoA + Hydrogen peroxide + sebacoylcoa
